YNCM0033C (SGD:S000006717)
Organism: Saccharomyces cerevisiae S288C
Type: Gene Ontology causal activity model

Annotated activities:
- YNCM0033C acts in translational elongation [curator inference: PMID 9023104]
- YNCM0033C has triplet codon-amino acid adaptor activity [match to sequence model: PMID 9023104]
Other statements:
- YNCM0033C (located in cytosol) [curator inference: PMID 9023104]